MNXR146344: ribonucleoside-triphosphate reductase (thioredoxin)

Reaction: GTP + Glutaredoxin (reduced) = dGTP + Glutaredoxin (oxidized) + H2O
Mass and charge balanced.
Compounds:
- GTP (MNXM1103553; chebi:37565), C10H12N5O14P3, charge -4, SMILES NC1=NC2=C(N=CN2[C@@H]2O[C@H](COP(=O)([O-])OP(=O)([O-])OP(=O)([O-])[O-])[C@@H](O)[C@H]2O)C(=O)N1
- Glutaredoxin (reduced) (MNXM741333; biggM:grxrd), C6H9NO2S2*2, charge 0, SMILES [*]C(=O)C(CS)NC(=O)C([*])CS
- dGTP (MNXM344; chebi:61429), C10H12N5O13P3, charge -4, SMILES NC1=NC2=C(N=CN2[C@H]2C[C@H](O)[C@@H](COP(=O)([O-])OP(=O)([O-])OP(=O)([O-])[O-])O2)C(=O)N1
- Glutaredoxin (oxidized) (MNXM729075; biggM:grxox), C6H7NO2S2*2, charge 0, SMILES [*]C(=O)C1CSSCC([*])C(=O)N1
- H2O (WATER; mnx:WATER), H2O, charge 0, SMILES [H]O[H]
EC numbers: 1.17.4.2 (ribonucleoside-triphosphate reductase (thioredoxin))

The same reaction in each source database:
- SABIO-RK 2052: H2O + Oxidized thioredoxin + dGTP = GTP + Reduced thioredoxin
